Metabolic Bile Acid Profile Impairments in Dogs Affected by Chronic Inflammatory Enteropathy
Metabolic Bile Acid Profile Impairments in Dogs Affected by Chronic Inflammatory Enteropathy. Rossana Comito, et al. Metabolites. 2023 Sep;13(9):980. PMC10535270, F3

Physiological pathway for the production of CDCA metabolites.
